Steroid Biosynthesis (SMP0000023, PW000050)

Organism: Homo sapiens
Category: Metabolite Pathway / Metabolic

Description
The steroid biosynthesis (or cholesterol biosynthesis) pathway is an anabolic metabolic pathway that produces steroids from simple precursors. It starts with the mevalonate pathway, where acetyl-CoA and acetoacetyl-CoA are the first two building blocks. These compounds are joined together via the enzyme hydroxy-3-methylgutaryl (HMG)-CoA synthase to produce the compound known as hydroxy-3-methylgutaryl-CoA (HMG-CoA). This compound is then reduced to mevalonic acid via the enzyme HMG-CoA reductase. It is important to note that HMG-CoA reductase is the protein target of many cholesterol-lowering drugs called statins (PMID: 12602122). The resulting mevalonic acid (or mevalonate) is then phosphorylated by the enzyme known as mevalonate kinase to form mevalonate-5-phosphate, which is then phosphorylated again by phosphomevalonate kinase to form mevolonate-5-pyrophsophate. This pyrophosphorylated compound is subsequently decarboxylated via the enzyme mevolonate-5-pyrophsophate decarboxylase to form isopentylpyrophosphate (IPP). IPP can also be isomerized (via isopentenyl-PP-isomerase) to form dimethylallylpyrophosphate (DMAPP). IPP and DMAPP can both donate isoprene units, which can then be joined together to make farnesyl and geranylgeranyl intermediates. Specifically, three molecules of IPP condense to form farnesyl pyrophosphate through the action of the enzyme known as geranyl transferase. Two molecules of farnesyl pyrophosphate then condense to form a molecule known as squalene by the action of the enzyme known as squalene synthase in the cell’s endoplasmic reticulum. The enzyme oxidosqualene cyclase then cyclizes squalene to form lanosterol. Lanosterol is a tetracyclic triterpenoid, and serves as the framework from which all steroids are derived. 14-Demethylation of lanosterol by a cytochrome P450 enzyme known as CYP51 eventually yields cholesterol. Cholesterol is the central steroid in human biology. It can be obtained from animal fats consumed in the diet or synthesized de novo (as described above). Cholesterol is an essential constituent of lipid bilayer membranes (where it forms cholesterol esters) and is the starting point for the biosynthesis of steroid hormones, bile acids and bile salts, and vitamin D. Steroid hormones are mostly synthesized in the adrenal gland and gonads. They regulate energy metabolism and stress responses (via glucocorticoids such as cortisol), salt balance (mineralocorticoids such as aldosterone), and sexual development and function (via androgens such as testosterone and estrogens such as estradiol). Bile acids and bile salts (such as taurocholate) are mostly synthesized in the liver. They are released into the intestine and function as detergents to solubilize dietary fats. Cholesterol is the main constituent of atheromas. These are the fatty lumps found in the walls of arteries that occur in atherosclerosis and, when ruptured, can cause heart attacks.

Reactions
1. 2 Acetyl-CoA <=> Acetoacetyl-CoA + Coenzyme A; enzyme: Acetyl-CoA acetyltransferase, cytosolic (ACAT2); EC 2.3.1.9; in Cytoplasm
2. Water + Acetoacetyl-CoA + Acetyl-CoA => 3-Hydroxy-3-methylglutaryl-CoA + Coenzyme A; in Cytoplasm
3. 3-Hydroxy-3-methylglutaryl-CoA + NADPH => NADP + Mevalonic acid + Coenzyme A; enzyme: 3-hydroxy-3-methylglutaryl-coenzyme A reductase (HMGCR); EC 1.1.1.34; in Endoplasmic Reticulum
4. Adenosine triphosphate + Mevalonic acid => Mevalonic acid-5P + Adenosine diphosphate; enzyme: Mevalonate kinase (MVK); EC 2.7.1.36; in Cytoplasm
5. Adenosine triphosphate + Mevalonic acid-5P => (S)-5-Diphosphomevalonic acid + Adenosine diphosphate; enzyme: Phosphomevalonate kinase (PMVK); EC 2.7.4.2; in Peroxisome
6. Adenosine triphosphate + (S)-5-Diphosphomevalonic acid => Carbon dioxide + Isopentenyl pyrophosphate + Adenosine diphosphate + Phosphate; enzyme: Diphosphomevalonate decarboxylase (MVD); EC 4.1.1.33; in Cytoplasm
7. Isopentenyl pyrophosphate <=> Dimethylallylpyrophosphate; enzyme: Isopentenyl-diphosphate Delta-isomerase 1 (IDI1); EC 5.3.3.2; in Peroxisome
8. Dimethylallylpyrophosphate + Isopentenyl pyrophosphate => Geranyl-PP + Pyrophosphate; enzyme: Farnesyl pyrophosphate synthase (FDPS), Geranylgeranyl pyrophosphate synthase (GGPS1); in Cytoplasm
9. Isopentenyl pyrophosphate + Geranyl-PP => Farnesyl pyrophosphate + Pyrophosphate; enzyme: Geranylgeranyl pyrophosphate synthase (GGPS1), Farnesyl pyrophosphate synthase (FDPS); in Cytoplasm
10. 2 Farnesyl pyrophosphate + NADPH => Squalene + 2 Pyrophosphate + NADP; enzyme: Squalene synthase (FDFT1); EC 2.5.1.21; in Endoplasmic Reticulum Membrane
11. Oxygen + Squalene + NADPH => Water + (S)-2,3-Epoxysqualene + NADP; enzyme: Squalene monooxygenase (SQLE); EC 1.14.13.132; in Endoplasmic Reticulum Membrane
12. (S)-2,3-Epoxysqualene => Lanosterol; enzyme: Lanosterol synthase (LSS); EC 5.4.99.7; in Cytoplasm
13. Lanosterol + NADPH <=> 24,25-Dihydrolanosterol + NADP; enzyme: Delta(24)-sterol reductase (DHCR24); EC 1.3.1.72; in Endoplasmic Reticulum Membrane
14. Lanosterol + 3 Oxygen + 3 NADPH => 4 Water + Formic acid + 4,4-Dimethylcholesta-8,14,24-trienol + 3 NADP; enzyme: Lanosterol 14-alpha demethylase (CYP51A1); EC 1.14.13.70; in Endoplasmic Reticulum Membrane
15. NADPH + 4,4-Dimethylcholesta-8,14,24-trienol => 4,4-Dimethyl-5a-cholesta-8,24-dien-3-b-ol + NADP; enzyme: Delta(14)-sterol reductase (TM7SF2); EC 1.3.1.70; in Endoplasmic Reticulum Membrane
16. 4,4-Dimethyl-5a-cholesta-8,24-dien-3-b-ol + 3 Oxygen + 3 NADPH => 4 Water + 4a-Methylzymosterol-4-carboxylic acid + 3 NADP; enzyme: Methylsterol monooxygenase 1 (MSMO1); EC 1.14.13.72; in Endoplasmic Reticulum Membrane
17. 4a-Methylzymosterol-4-carboxylic acid + NADP => Carbon dioxide + NADPH + 3-Keto-4-methylzymosterol; enzyme: Sterol-4-alpha-carboxylate 3-dehydrogenase, decarboxylating (NSDHL); EC 1.1.1.170; in Endoplasmic Reticulum Membrane
18. NADPH + 3-Keto-4-methylzymosterol => 4a-Methylzymosterol + NADP; enzyme: 3-keto-steroid reductase (HSD17B7); in Endoplasmic Reticulum Membrane
19. 4a-Methylzymosterol => Zymosterol intermediate 2; spontaneous; in Cytoplasm
20. Zymosterol intermediate 2 + NADPH => 5a-Cholest-8-en-3b-ol + NADP; enzyme: Delta(24)-sterol reductase (DHCR24); EC 1.3.1.72; in Endoplasmic Reticulum Membrane
21. Zymosterol intermediate 2 => 5a-Cholesta-7,24-dien-3b-ol; enzyme: 3-beta-hydroxysteroid-Delta(8),Delta(7)-isomerase (EBP); EC 5.3.3.5; in Endoplasmic Reticulum Membrane
22. 5a-Cholesta-7,24-dien-3b-ol + NADPH <=> Lathosterol + NADP; enzyme: Delta(24)-sterol reductase (DHCR24); EC 1.3.1.72; in Endoplasmic Reticulum Membrane
23. Oxygen + Lathosterol + NADPH <=> 2 Water + 7-Dehydrocholesterol + NADP; enzyme: Lathosterol oxidase (SC5D); EC 1.14.21.6; in Endoplasmic Reticulum Membrane
24. 7-Dehydrocholesterol => Vitamin D3; spontaneous; in Cytoplasm
25. 7-Dehydrocholesterol => 8-Dehydrocholesterol; spontaneous; in Cytoplasm
26. NADPH + 7-Dehydrocholesterol => Cholesterol + NADP; enzyme: 3-beta-hydroxysteroid-Delta(8),Delta(7)-isomerase (EBP); EC 5.3.3.5; in Endoplasmic Reticulum Membrane
27. Cholesterol + Fatty acid => Water + Cholesterol Ester; enzyme: Sterol O-acyltransferase 1 (SOAT1) in Peroxisome, Lysosomal acid lipase/cholesteryl ester hydrolase (LIPA); EC 3.1.1.13; in Lysosome
28. Lathosterol => 5a-Cholest-8-en-3b-ol; enzyme: 3-beta-hydroxysteroid-Delta(8),Delta(7)-isomerase (EBP); EC 5.3.3.5; in Endoplasmic Reticulum Membrane
29. 5a-Cholesta-7,24-dien-3b-ol => 7-Dehydrodesmosterol; in Cytoplasm
30. 7-Dehydrodesmosterol + NADPH <=> 7-Dehydrocholesterol + NADP; enzyme: Delta(24)-sterol reductase (DHCR24); EC 1.3.1.72; in Endoplasmic Reticulum Membrane
31. 7-Dehydrodesmosterol => Desmosterol; in Cytoplasm
32. Desmosterol + NADPH <=> Cholesterol + NADP; enzyme: Delta(24)-sterol reductase (DHCR24); EC 1.3.1.72; in Endoplasmic Reticulum Membrane
33. 4,4-Dimethyl-5a-cholesta-8,24-dien-3-b-ol + NADPH => 4,4-Dimethyl-5a-cholesta-8-en-3b-ol + NADP; enzyme: Delta(24)-sterol reductase (DHCR24); EC 1.3.1.72; in Endoplasmic Reticulum Membrane

Linked pathways
Butyrate Metabolism (SMP0000073) via Acetoacetyl-CoA; Valine, Leucine, and Isoleucine Degradation (SMP0000032) via Acetyl-CoA; Bile Acid Biosynthesis (SMP0000035) via Cholesterol; Fatty Acid Metabolism (SMP0000051) via Acetyl-CoA; Tryptophan Metabolism (SMP0000063) via Acetyl-CoA; Pyruvate Metabolism (SMP0000060) via Acetoacetyl-CoA, Acetyl-CoA; Steroidogenesis (SMP0000130) via Cholesterol

Proteins
Squalene monooxygenase (SQLE, Q14534); Lysosomal acid lipase/cholesteryl ester hydrolase (LIPA, P38571); Sterol O-acyltransferase 1 (SOAT1, P35610); Acetyl-CoA acetyltransferase, cytosolic (ACAT2, Q9BWD1); Lanosterol 14-alpha demethylase (CYP51A1, Q16850); Sterol-4-alpha-carboxylate 3-dehydrogenase, decarboxylating (NSDHL, Q15738); Squalene synthase (FDFT1, P37268); Methylsterol monooxygenase 1 (MSMO1, Q15800); Delta(14)-sterol reductase (TM7SF2, O76062); Lathosterol oxidase (SC5D, O75845); Lanosterol synthase (LSS, P48449); 3-keto-steroid reductase (HSD17B7, P56937); Farnesyl pyrophosphate synthase (FDPS, P14324); Geranylgeranyl pyrophosphate synthase (GGPS1, O95749); Mevalonate kinase (MVK, Q03426); Isopentenyl-diphosphate Delta-isomerase 1 (IDI1, Q13907); 3-beta-hydroxysteroid-Delta(8),Delta(7)-isomerase (EBP, Q15125); Delta(24)-sterol reductase (DHCR24, Q15392); Phosphomevalonate kinase (PMVK, Q15126); Diphosphomevalonate decarboxylase (MVD, P53602); 3-hydroxy-3-methylglutaryl-coenzyme A reductase (HMGCR, P04035)

Metabolites
(S)-2,3-Epoxysqualene; (S)-5-Diphosphomevalonic acid; 24,25-Dihydrolanosterol; 3-Hydroxy-3-methylglutaryl-CoA; 3-Keto-4-methylzymosterol; 4,4-Dimethyl-5a-cholesta-8,24-dien-3-b-ol; 4,4-Dimethyl-5a-cholesta-8-en-3b-ol; 4,4-Dimethylcholesta-8,14,24-trienol; 4a-Methylzymosterol; 4a-Methylzymosterol-4-carboxylic acid; 5a-Cholest-8-en-3b-ol; 5a-Cholesta-7,24-dien-3b-ol; 7-Dehydrocholesterol; 7-Dehydrodesmosterol; 8-Dehydrocholesterol; Acetoacetyl-CoA; Acetyl-CoA; Adenosine diphosphate; Adenosine triphosphate; Carbon dioxide; Cholesterol; Cholesterol Ester; Coenzyme A; Desmosterol; Dimethylallylpyrophosphate; Farnesyl pyrophosphate; Fatty acid; Formic acid; Geranyl-PP; Isopentenyl pyrophosphate; Lanosterol; Lathosterol; Mevalonic acid; Mevalonic acid-5P; NADP; NADPH; Oxygen; Phosphate; Pyrophosphate; Squalene; Vitamin D3; Water; Zymosterol intermediate 2

References
PMID 12602122, PMID 7911016, PMID 14702039